Pathway figure: Lipid Metabolism and Lipid Droplets in Pancreatic Cancer and Stellate Cells.
Paper: Lipid Metabolism and Lipid Droplets in Pancreatic Cancer and Stellate Cells. Yoshiaki Sunami, et al. Cancers (Basel). 2018 Jan;10(1):3. PMC5789353, F2
Text mining of the figure suggests these Homo sapiens genes: SLC16A1, ACSS2, GOT1, MDH1, ME1, IDH1, SLC25A1, CIC, GLS, GLUD1

Caption: Canonical as well as non-canonical glutaminolysis pathways, and acetate pathway for supporting lipid metabolism in cancer (ACSS: acyl-CoA synthetase short chain family member; ALDH: Aldehyde dehydrogenase; CiC: citrate carrier; GLS: glutaminase; GLUD: glutamate dehydrogenase; GOT: aspartate transaminase; α-KG: α-ketoglutarate; IDH: isocitrate dehydrogenase; MCT: monocarboxylate transporter; MDH: malate dehydrogenase; ME: malate enzyme; SLC: solute carrier; TCA: tricarboxylic acid cycle).
